Organism: Danio rerio

Ligands in cell-cell communication lists:
1. sema5a: listed by CellChatDB, ConnectomeDB2025; SEMA5 signalling; cell-cell contact; inferred from the human pair; PMID 27533782, 15218527
2. sema3d (Semaphorin-3D): listed by ConnectomeDB2025; PMID 38628398
3. sema3e: listed by ConnectomeDB2025; PMID 38628398
4. sema4ab: listed by ConnectomeDB2025; inferred from the human pair; PMID 20043131

Receptor: plxnb3